stephacidin A biosynthesis

Organisms with evidence: Aspergillus versicolor, Aspergillus sp. MF297-2
Source: MetaCyc
The source copy stores no step order; order and directions below are inferred from shared metabolites.

Identifier: PWY-7603
Pathway class: Alkaloid Biosynthesis
Expected taxonomic range: Fungi

Reaction steps:
1. prenyl diphosphate + brevianamide F => diphosphate + deoxybrevianamide E (EC 2.5.1.109; RXN-14419)
   enzyme: deoxybrevianamide F synthase, gene not recorded (protein deoxybrevianamide F synthase subunit); inhibited by Zn2+, Sn2+, Cu2+, Fe2+
   enzyme: brevianamide F reverse prenyltransferase [Aspergillus versicolor], encoded by brePT (I4AY86); activated by Ca2+
   enzyme: deoxybrevianamide F synthase [Aspergillus sp. MF297-2], encoded by notF
2. deoxybrevianamide E + NAD(P)H + H+ + oxygen => 6-hydroxy-deoxybrevianamide E + NAD(P)+ + H2O (EC 1.14.13.-; RXN-16104)
   enzyme: deoxybrevianamide E hydroxylase, gene not recorded
3. 6-hydroxy-deoxybrevianamide E + prenyl diphosphate => notoamide S + diphosphate (EC 2.5.1.-; RXN-16105)
   enzyme: 6-hydroxy-deoxybrevianamide E prenyltransferase [Aspergillus sp. MF297-2], encoded by notC (E0Y3X0); inhibited by Sn2+, Ni2+, Zn2+, Fe2+, Cu2+
4. notoamide S => notoamide T (RXN-16106)
   no enzyme is linked to this step in the database
5. notoamide T => stephacidin A (RXN-16107)
   no enzyme is linked to this step in the database

Genes (3): brePT, notF, notC
